Organism: Homo sapiens
Source: UniProt tissue, tissue

Members (14):
CEP55, CIB1, GLTP, IRAG1, MAEL, MMP21, NEK2, PKN3, RAD17, RIOX2, RTKN, THOC1, USP6, WNK2

Category: Various cancer cell lines